A biosynthetic gene cluster
Organism: Streptomyces collinus Tu 365 (NCBI taxon 1214242)
Biosynthetic class: terpene
Locus: CP006259.1, positions 697069-709212
Annotation: completeness unknown, quality questionable.

Genes, in cluster order
- B446_02720 (AGS67376.1; 339 aa, - strand): iron-sulfur protein
- B446_02725 (AGS67377.1; 338 aa, - strand): phytoene synthase. predicted role: biosynthetic; domains phytoene_synt
- B446_02730 (AGS67378.1; 500 aa, - strand): phytoene desaturase. predicted role: biosynthetic, additional; domains DAO
- B446_02735 (AGS67379.1; 423 aa, - strand): polyprenyl diphosphate synthase. predicted role: biosynthetic, additional
- B446_02740 (AGS67380.1; 398 aa, + strand): lycopene cyclase. predicted role: biosynthetic; domains Lycopene_cycl
- B446_02745 (AGS67381.1; 244 aa, + strand): methyltransferase. predicted role: biosynthetic, additional
- B446_02750 (AGS67382.1; 544 aa, + strand): beta-carotene desaturase/methylase. predicted role: biosynthetic, additional; domains DAO
- B446_02755 (AGS67383.1; 279 aa, + strand): hypothetical protein
- B446_02760 (AGS67384.1; 238 aa, + strand): transcriptional regulator
- B446_02765 (AGS67385.1; 194 aa, + strand): hypothetical protein
- B446_02770 (AGS67386.1; 356 aa, - strand): putative regulatory protein. predicted role: other

References: PMID 26433383

This cluster makes isorenieratene (MIBiG BGC0001227).

Compounds
- isorenieratene